phosphorylethanolamine
Homo sapiens, Comparative Toxicogenomics Database, MeSH C005448

Effects on cell and tissue processes:
- [Methotrexate affects ethanolamine metabolic process] which results in increased abundance of phosphorylethanolamine, in Lymphocytes, Cell Line, Tumor (PMID 36531023)
- [mono-(2-ethylhexyl)phthalate affects ethanolamine metabolic process] which results in increased abundance of phosphorylethanolamine, in Adipocytes (PMID 22017230)
- [[Plasticizers co-treated with Cosmetics co-treated with Flame Retardants co-treated with perfluorooctanoic acid co-treated with Phytoestrogens] affects ethanolamine metabolic process] which affects the abundance of phosphorylethanolamine, in MCF-7 Cells (PMID 33325755)
- [Zoledronic Acid affects regulation of cellular metabolic process] which results in decreased abundance of phosphorylethanolamine, in Kidney Tubules, Proximal, Epithelial Cells, Cell Line (PMID 28871336)
